Caption: . Metabolic pathway for MCPG and HGA after ingestion and possible mechanisms of excretion.
Paper: Detection of MCPG metabolites in horses with atypical myopathy. Mandy Bochnia, et al. PLoS One. 2019;14(2):e0211698. PMC6363182, F1
Pathway figure: Detection of MCPG metabolites in horses with atypical myopathy
